Organism: Homo sapiens
Source: CORUM
Cell line: MCF-7 cells
Purification: anti bait coimmunoprecipitation
Reference: PMID 9139820

Subunits (4):
- SIN3A (SIN3 transcription regulator family member A): Paired amphipathic helix protein Sin3a
- SIN3B (SIN3 transcription regulator family member B): Paired amphipathic helix protein Sin3b
- HDAC2 (histone deacetylase 2): Histone deacetylase 2
- NCOR2 (nuclear receptor corepressor 2): Nuclear receptor corepressor 2

Complex: NCOR-SIN3-RPD3 complex
The authors predict that the ligand-induced switch of heterodimeric nuclear receptors from repressor to activator functions involves the exchange of complexes containing histone deacetylases with those that have histone acetylase activity.
Functions: nucleus; DNA topological change; protein deacetylation; hormone-mediated signaling pathway; RNA biosynthetic process; negative regulation of DNA-templated transcription; chromosome organization
